Ortholog: cattleyene synthease
KEGG ortholog K27619
EC: 4.2.3.225

## References
  Rinkel J et al. Diterpene Biosynthesis in Actinomycetes: Studies on Cattleyene Synthase and Phomopsene Synthase.
